Organism: Homo sapiens
Source: CORUM
Cell line: Sf9 cells
Purification: coimmunoprecipitation
Reference: PMID 25733868

Subunits (3):
- GNAI1 (G protein subunit alpha i1): Guanine nucleotide-binding protein G(i) subunit alpha-1
- GNG12 (G protein subunit gamma 12): Guanine nucleotide-binding protein G(I)/G(S)/G(O) subunit gamma-12
- GNB5 (G protein subunit beta 5): Guanine nucleotide-binding protein subunit beta-5

Complex: Heterotrimeric G protein complex (GNAI1, GNB5, GNG12)
Synonyms: GNAI1-GNB5-GNG12 complex; G protein alpha-beta-gamma trimer; G-protein alphai1-beta5-gamma12 complex
Functions: heterotrimeric G-protein complex; signal transduction; regulation of G protein-coupled receptor signaling pathway
